A KEGG ortholog group

Pathways:
- Hormone signaling (map04081)
- Vascular smooth muscle contraction (map04270)

Functional classification:
- KEGG Orthology (KO) > Brite Hierarchies > Protein families: signaling and cellular processes > G protein-coupled receptors
- G protein-coupled receptors > Secretin receptor family > Others > Receptor activity modifying protein

Name of this ortholog: receptor activity modifying protein 3
KEGG ortholog K08449
Symbol: RAMP3

Genes in model organisms:
- Homo sapiens (human): RAMP3
- Mus musculus (house mouse): Ramp3
- Rattus norvegicus (rat): Ramp3

Cross-references:
- GO: 0001635

References:
- McLatchie LM et al. RAMPs regulate the transport and ligand specificity of the calcitonin-receptor-like receptor. Nature 393:333-9 (1998) PMID:9620797
